Thermodynamics of the reactions of chymotrypsin (EC 3.4.21.1), NIST TECRDB

N-benzoyl-L-tyrosylglycinamide(aq) + H2O(l) = N-benzoyl-L-tyrosylglycine(aq) + ammonia(aq)
  Dobry A.; Fruton J.S.; Sturtevant J.M.; J. Biol. Chem.; 195 149 (1952). Method: calorimetry. Buffer: phosphate (0.05 mol dm-3).
  - ΔH -5.19 kJ/mol, T 298.15 K, pH 6.30
  - ΔH -5.73 kJ/mol, T 298.15 K, pH 6.40
  - ΔH -5.67 kJ/mol, T 298.15 K, pH 6.41
  - ΔH -5.16 kJ/mol, T 298.15 K, pH 6.61
  - ΔH -4.00 kJ/mol, T 298.15 K, pH 6.73
  - ΔH -3.54 kJ/mol, T 298.15 K, pH 6.86
  - ΔH -3.54 kJ/mol, T 298.15 K, pH 6.87
N-benzoyl-L-tyrosinamide(aq) + H2O(l) = N-benzoyl-L-tyrosine(aq) + ammonia(aq)
  Dobry A.; Sturtevant J.M.; J. Biol. Chem.; 195 141 (1952). Method: calorimetry. Buffer: lithium phosphate.
  - ΔH -23.60 kJ/mol, T 298.15 K, pH 6.06
  - ΔH -25.02 kJ/mol, T 298.15 K, pH 6.27
  - ΔH -23.64 kJ/mol, T 298.15 K, pH 6.49
  - ΔH -22.80 kJ/mol, T 298.15 K, pH 6.51
  - ΔH -29.25 kJ/mol, T 298.15 K, pH 6.76
  - ΔH -19.12 kJ/mol, T 298.15 K, pH 6.83
  - ΔH -25.96 kJ/mol, T 298.15 K, pH 6.99
  - ΔH -21.00 kJ/mol, T 298.15 K, pH 7.08
  - ΔH -24.06 kJ/mol, T 298.15 K, pH 7.09
  - ΔH -22.84 kJ/mol, T 298.15 K, pH 7.11
  - ΔH -23.64 kJ/mol, T 298.15 K, pH 7.14
  - ΔH -24.77 kJ/mol, T 298.15 K, pH 7.21
  - ΔH -24.89 kJ/mol, T 298.15 K, pH 7.27
  - ΔH -24.89 kJ/mol, T 298.15 K, pH 7.28
N-acetyl-L-tyrosine ethyl ester(aq) + H2O(l) = N-acetyl-L-tyrosine(aq) + ethanol(aq)
  Grime J.K.; Lockhart K.; Tan B.; Anal. Chim. Acta; 91 243 (1977). Method: calorimetry. Buffer: Tris + HCl.
  - ΔH -48.4 kJ/mol, T 298.15 K, pH 7.8
N-acetyl-L-tyrosine ethyl ester(aq) + H2O(l) = N-acetyl-L-tyrosine(aq) + ethanol(aq)
  Liu J.-S.; Zeng X.-C.; Tian A.-M.; Deng Y.; Thermochim. Acta; 253 275 (1995). Method: calorimetry. Buffer: Tris.
  - ΔH -48.5 kJ/mol, T 298.15 K, pH 7.8
N-acetyl-L-phenylalanine methyl ester(aq) + H2O(l) = N-acetyl-L-phenylalanine(aq) + methanol(aq)
  Rekharsky M.V.; Rumch L.D.; Antonov V.K.; Gal'chenko G.L.; Thermochim. Acta; 81 167 (1984). Method: calorimetry. Buffer: phosphate (0.05 mol dm-3).
  - ΔH -4.81 kJ/mol, T 298.15 K, pH 7.0
2-propylhippurate(aq) + H2O(l) = 2-propanol(aq) + hippurate(aq)
  Liu J.-S.; Zeng X.-C.; Tian A.-M.; Deng Y.; Thermochim. Acta; 253 275 (1995). Method: calorimetry. Buffer: Tris.
  - ΔH -48.9 kJ/mol, T 298.15 K, pH 7.0